Pathway: phosphatidylethanolamine biosynthesis
Organism: Rickettsia conorii (strain ATCC VR-613 / Malish 7)

Class: Phospholipid metabolism

Sub-pathway: phosphatidylethanolamine from CDP-diacylglycerol
Step 2 of 2: Phosphatidylserine decarboxylase proenzyme, gene psd (RC0325), UniProt Q92IU5, EC 4.1.1.65
  a 1,2-diacyl-sn-glycero-3-phospho-L-serine + H(+) = a 1,2-diacyl-sn-glycero-3-phosphoethanolamine + CO2 [RHEA:20828]
  Cofactors: pyruvate
  Location: Cell membrane; Peripheral membrane protein
  Function: Catalyzes the formation of phosphatidylethanolamine (PtdEtn) from phosphatidylserine (PtdSer).
  Evidence for the pathway: by sequence model
